AMP biosynthesis via de novo pathway in Podospora anserina (strain S / ATCC MYA-4624 / DSM 980 / FGSC 10383) (Pleurage anserina)

Class: Purine metabolism

Sub-pathway: AMP from IMP
Step 1 of 2: Adenylosuccinate synthetase, gene Pa_7_6930, UniProt B2AWF0, EC 6.3.4.4
  IMP + L-aspartate + GTP = N(6)-(1,2-dicarboxyethyl)-AMP + GDP + phosphate + 2 H(+) [RHEA:15753]
  Cofactors: Mg(2+)
  Location: Cytoplasm
  Evidence for the pathway: by sequence model
